Immune deficiency (IMD) pathway members in malacostracans
Comparative genomic analysis of innate immunity reveals novel and conserved components in crustacean food crop species. Alvina G. Lai, et al. BMC Genomics. 2017;18:389. PMC5437397, F4

Immune deficiency (IMD) pathway members in malacostracans. a PGRPs recognises Gram-negative bacteria and activate the IMD pathway through the RHIM motifs. Although the IMD pathway is typically activated by PGRPs in Drosophila melanogaster, PGRPs are not necessary for IMD signalling and it was posited that an unknown protein is present upstream of the IMD signalling cascade. Like DIF from the Toll pathway, in the IMD pathway, differential activation of another NF-κB transcription factor, Relish, occurs. Relish is phosphorylated through the activation of IκB kinase (IKK) complexes and transforming growth factor-β-activated kinase 1 (TAK1). The caspase-8 homolog death-related ced-3/Nedd2-like protein (DREDD) and FAS-associated death domain (FADD) proteins are required for IKK and TAK1 activation and Relish is cleaved through DREDD. Caspar, a homologue of mammalian Fas-associating factor 1 that is essential for antifungal immunity, negatively regulates the IMD-mediated immune response by preventing nuclear translocation of Relish. Caspar also suppresses the IMD pathway through targeting Dredd-dependent cleavage of Relish. Phylogenetic trees of b IMD, c Caspar, d Relish and e DREDD are constructed using the maximum-likelihood method from an amino acid multiple sequence alignment. Taxa labels are depicted as their respective colour codes. Bootstrap support values (n = 1000) for all trees can be found in Additional file : Figure S14. Scale bar represents substitution per site

Automatic matches of the figure's words to Drosophila melanogaster gene names (unchecked): Sc2, Dd, ded, Tak1, gra, br, gru, coi, Graf, On, Dredd, ort, ed, scu
